Organism: Shigella flexneri serotype 5b (strain 8401)

Sub-pathway: lipid IV(A) from (3R)-3-hydroxytetradecanoyl-[acyl-carrier-protein] and UDP-N-acetyl-alpha-D-glucosamine
Step 1 of 6: Acyl-[acyl-carrier-protein]--UDP-N-acetylglucosamine O-acyltransferase, gene lpxA (SFV_0164), UniProt Q0T828, EC 2.3.1.129
  a (3R)-hydroxyacyl-[ACP] + UDP-N-acetyl-alpha-D-glucosamine = a UDP-3-O-[(3R)-3-hydroxyacyl]-N-acetyl-alpha-D-glucosamine + holo-[ACP] [RHEA:67812]
  Location: Cytoplasm
  Function: Involved in the biosynthesis of lipid A, a phosphorylated glycolipid that anchors the lipopolysaccharide to the outer membrane of the cell.
  Evidence for the pathway: by sequence model
Step 2 of 6: UDP-3-O-acyl-N-acetylglucosamine deacetylase, gene lpxC (SFV_0089), UniProt Q0T8A1, EC 3.5.1.108
  a UDP-3-O-[(3R)-3-hydroxyacyl]-N-acetyl-alpha-D-glucosamine + H2O = a UDP-3-O-[(3R)-3-hydroxyacyl]-alpha-D-glucosamine + acetate [RHEA:67816]
  Cofactors: Zn(2+)
  Function: Catalyzes the hydrolysis of UDP-3-O-myristoyl-N-acetylglucosamine to form UDP-3-O-myristoylglucosamine and acetate, the committed step in lipid A biosynthesis.
  Evidence for the pathway: by sequence model
Step 4 of 6: UDP-2,3-diacylglucosamine hydrolase, gene lpxH (SFV_0482), UniProt Q0T778, EC 3.6.1.54
  UDP-2-N,3-O-bis[(3R)-3-hydroxytetradecanoyl]-alpha-D-glucosamine + H2O = 2-N,3-O-bis[(3R)-3-hydroxytetradecanoyl]-alpha-D-glucosaminyl 1-phosphate + UMP + 2 H(+) [RHEA:25213]
  Cofactors: Mn(2+)
  Location: Cell inner membrane; Peripheral membrane protein; Cytoplasmic side
  Evidence for the pathway: by sequence model
Step 5 of 6: Lipid-A-disaccharide synthase, gene lpxB (SFV_0165), UniProt Q0T827, EC 2.4.1.182
  2-N,3-O-bis[(3R)-3-hydroxytetradecanoyl]-alpha-D-glucosaminyl 1-phosphate + UDP-2-N,3-O-bis[(3R)-3-hydroxytetradecanoyl]-alpha-D-glucosamine = lipid A disaccharide (E. coli) + UDP + H(+) [RHEA:22668]
  a lipid X + a UDP-2-N,3-O-bis[(3R)-3-hydroxyacyl]-alpha-D-glucosamine = a lipid A disaccharide + UDP + H(+) [RHEA:67828]
  Evidence for the pathway: by sequence model
Step 6 of 6: Tetraacyldisaccharide 4'-kinase, gene lpxK (SFV_0916), UniProt Q0SX00, EC 2.7.1.130
  a lipid A disaccharide + ATP = a lipid IVA + ADP + H(+) [RHEA:67840]
  Function: Transfers the gamma-phosphate of ATP to the 4'-position of a tetraacyldisaccharide 1-phosphate intermediate (termed DS-1-P) to form tetraacyldisaccharide 1,4'-bis-phosphate (lipid IVA).
  Evidence for the pathway: by sequence model

Pathway: lipid IV(A) biosynthesis (glycolipid biosynthesis) in Shigella flexneri serotype 5b (strain 8401).
